CNBP (CCHC-type zinc finger nucleic acid binding protein)
Homo sapiens, TRRUST v2

Content: regulatory links found by sentence-based text mining and checked by hand

Targets, direction not stated (1):
- MYC (MYC proto-oncogene, bHLH transcription factor): PMID 23774591
